MNXR123707: lanosterol 14-hydroxylase

Reaction: 32-hydroxylanosterol (MNXM6860) + an oxidized flavin (MNXM729100) + H2O (WATER) = a reduced flavin (MNXM728238) + O2 (MNXM735438) + lanosterol (MNXM736942)
Not balanced or not checked.

The same reaction in each source database:
- MetaCyc RXN66-303 (lanosterol 14-hydroxylase): lanosterol + a reduced [NADPH-hemoprotein reductase] + dioxygen => 30-hydroxylanosterol + an oxidized [NADPH-hemoprotein reductase] + H2O
